Type: protein
Organism: Homo sapiens

Curated causal relations that act on it:
CSNK2A1 (Casein kinase II subunit alpha) down-regulates [this protein] by phosphorylation at Ser348 (SDLSIASsEEDKLSQ), Ser347 (SSDLSIAsSEEDKLS).
  Evidence (PMID 16837460; Homo sapiens): [this protein] down-regulation by v-src is indirect and is accompanied by [this protein] hyperphosphorylation on serine residues. Deletion analysis revealed that casein kinase ii (ck2) sites at position 347/348 are critical for v-src-dependent modulation of [this protein] activity.

Regulated entity: SLK
Identifier: Q9H2G2
Protein name: STE20-like serine/threonine-protein kinase